# Xanthumin
KEGG compound C09603

Properties:
Formula: C17H22O5
Exact mass: 306.1467
Mol weight: 306.35

Classification:
Phytochemical compounds > Terpenoids > Sesquiterpenoids (C15) > Guaianolide

Cross-references:
CAS: 26791-72-0
PubChem: 11794
KNApSAcK: C00003395
NIKKAJI: J17.351G
